Reaction: N(6)-biotinyl-L-lysine residue (MNXM145588) + H(+) (MNXM1) + a malonyl-[holo malonate decarboxylase acyl-carrier protein] (MNXM7505) = carboxybiotinyl-L-lysine residue (MNXM145758) + Malonate-Decarboxylases-Acetyl-Form (MNXM730567)
Mass and charge balanced.
Compounds:
- N(6)-biotinyl-L-lysine residue (MNXM145588; chebi:83144), C16H26N4O3S*2, charge 0, SMILES [*]N[C@@H](CCCCNC(=O)CCCC[C@@H]1SC[C@@H]2NC(=O)N[C@@H]21)C([*])=O
- H(+) (MNXM1; mnx:PROTON), H, charge 1, SMILES [H+]
- a malonyl-[holo malonate decarboxylase acyl-carrier protein] (MNXM7505; metacycM:Malonate-Decarboxylases-Malonyl-Form), C32H45N8O24P3S*2, charge -4, SMILES [*]N[C@@H](COP(=O)([O-])OC[C@H]1O[C@H](O[C@@H]2[C@H](O)[C@@H](COP(=O)([O-])OP(=O)([O-])OCC(C)(C)[C@@H](O)C(=O)NCCC(=O)NCCSC(=O)CC(=O)[O-])O[C@H]2N2C=NC3=C2N=CN=C3N)[C@H](O)[C@@H]1O)C([*])=O
- carboxybiotinyl-L-lysine residue (MNXM145758; chebi:83145), C17H25N4O5S*2, charge -1, SMILES [*]N[C@@H](CCCCNC(=O)CCCC[C@@H]1SC[C@H]2[C@@H]1NC(=O)N2C(=O)[O-])C([*])=O
- Malonate-Decarboxylases-Acetyl-Form (MNXM730567; seedM:cpd27487), C31H47N8O22P3S*2, charge -2, SMILES [*][NH2+][C@@H](COP(=O)([O-])OC[C@H]1O[C@H](O[C@@H]2[C@H](O)[C@@H](COP(=O)([O-])OP(=O)([O-])OCC(C)(C)[C@@H](O)C(=O)NCCC(=O)NCCSC(C)=O)O[C@H]2N2C=NC3=C(N)N=CN=C32)[C@H](O)[C@@H]1O)C([*])=O

The same reaction in each source database:
- ModelSEED: Biotinylated-MadF-Proteins + Malonate-Decarboxylases-Malonyl-Form = Carboxylated-Biotinylated-MadF-Proteins + Malonate-Decarboxylases-Acetyl-Form

Names: malonyl-S-acyl-carrier protein:biotin-protein carboxyltransferase; MadC,D; MadC/MadD; RXN-9775.c; malonyl-S-ACP:biotin-protein carboxyltransferase; malonyl-[acyl-carrier protein]:biotinyl-[protein] carboxyltransferase; malonyl-[acyl-carrier protein]:biotinyl-[protein] carboxytransferase
EC numbers: 2.1.3.10 (malonyl-S-ACP:biotin-protein carboxyltransferase)
Source identifiers: ModelSEED rxn25830
MetaNetX MNXR177580
